6-Mercaptopurine ribonucleoside 5'-diphosphate + ATP <=> 6-Mercaptopurine ribonucleoside triphosphate + ADP
KEGG reaction R08242

Equation
6-Mercaptopurine ribonucleoside 5'-diphosphate + ATP <=> 6-Mercaptopurine ribonucleoside triphosphate + ADP

Compounds
  ATP (C00002, C10H16N5O13P3)
  ADP (C00008, C10H15N5O10P2)
  6-Mercaptopurine ribonucleoside 5'-diphosphate (C16616, C10H14N4O10P2S)
  6-Mercaptopurine ribonucleoside triphosphate (C16617, C10H15N4O13P3S)

Substrate-product pairs
  ATP / ADP (RC00002)
  6-Mercaptopurine ribonucleoside 5'-diphosphate / 6-Mercaptopurine ribonucleoside triphosphate (RC00002)

Pathways
  Drug metabolism - other enzymes (map00983)

Enzymes
  (EC 2.7.4.-)

Comment
  diphosphate kinase
